Organism: Rattus norvegicus
Source: PhosphoSitePlus regulatory sites

Modified sites with a known effect (1):
- S193 phosphorylation: SPCYPCTsPCNPCNP | function: molecular association, regulation | protein binding: RNF38 (induced) | PMID 17762160

Protein: Odf1 (outer dense fiber of sperm tails 1)
Protein type: Cancer Testis Antigen (CTA)
UniProt: P21769
